IL12RB2: innate immunity interactions
Curated in InnateDB. Organism: Homo sapiens.

Complex of 3 interactors (physical association; IL12A dna). competition binding, fibroblast, kidney, PMID 8943050
STAT4 physically interacts with IL12RB2 (physical interaction). coimmunoprecipitation, PMID 10415122; unspecified method, PMID 10415122